Relations of Homo sapiens CCL18 in Comparative Toxicogenomics Database, through Pathway Commons
Pathway Commons computed the links between genes from records about chemicals. Many just mean that two genes share a chemical or a treatment in the cited papers.

CCL18 has its expression controlled by IL13 [PMID 16890758].
CCL18 has its state changed by ABCC1 [PMID 12018890, 18424721, 23052202]; AQP9 [PMID 15336539, 16968895, 18424721, 19100828, 23563754, 25953102]; CSF3 [PMID 18424721, 22940758]; SLC2A1 [PMID 17064664, 18424721].
CCL18 is affected by (-)-demecolcine [PMID 23649840]; 2,2',4,4'-Tetrabromodiphenyl ether [PMID 23146750]; Arsenic [PMID 19962721]; Arsenic Trioxide [PMID 18424721, 19128835]; Bardoxolone methyl [PMID 26918785]; N-acetyl-L-cysteine [PMID 26138014]; SB 203580 [PMID 18424721]; Zinc deficiency [PMID 16979875]; apocynin [PMID 18424721]; benzo[a]pyrene [PMID 27901495]; cadmium dichloride [PMID 26138014]; cyclosporin A [PMID 27989131]; fluoride salt [PMID 19962721]; fragrance [PMID 24768652]; lipopolysaccharide [PMID 16099135, 23999131, 26918785]; nickel atom [PMID 24768652, 25583101]; nickel dichloride [PMID 23090859]; phorbol 13-acetate 12-myristate [PMID 16979875]; propanal [PMID 26079696]; testosterone undecanoate [PMID 19074003]; zinc oxide [PMID 27185063].